Pathway figure: USP7-MDM2/MDMX-p53 axis
Paper: Targeting USP7-Mediated Deubiquitination of MDM2/MDMX-p53 Pathway for Cancer Therapy: Are We There Yet?. Si-Min Qi, et al. Front Cell Dev Biol. 2020;8:233. PMC7142254, F2
Text mining of the figure suggests these Homo sapiens genes: USP7, MDM4, MDM2, TP53

Caption: The USP7-MDM2/MDMX-p53 axis. Under stress-free conditions, MDM2, MDMX, and p53 form a negative feedback loop, in which p53 activates MDM2 and increases its expression level whereas MDM2 and MDMX directly bind to p53 and inhibit its transcriptional activity. MDM2 also acts as an E3 ubiquitin ligase and induces the ubiquitination and degradation of p53, MDMX, and MDM2 itself. USP7 directly binds to and stabilizes MDM2, MDMX, and p53 proteins through its deubiquitinating activity.
